SynGO synapse annotation of Igf1
GO-CAM causal activity model. Organism: Mus musculus.
Rationale: [Figure 4. Syt10 Is Essential for STFP-Induced LTP of G-M Synapses] Figure 5. IGF1 Induces Rapid Postsynaptic Potentiation of G-M Synapses Requiring IGF1-R Signaling Figure 6. IGF1-R Signaling Is Required by STFP-Induced LTP of G-M Synapses Discussion: "Odor exposure in a social context during STFP induces sustained Ca2+ entry in mitral cell dendrites and triggers both glutamate release and IGF1 exocytosis. IGF1 acts on IGF1-R and potentiates G-M synaptic strength by recruiting more GABA-R, which may be a synaptic substrate for the association of odor signals and social context.". Experimental description: "Adult mice (age between 3 to 5 months old) with or without prior viral injections were used "

Annotated activities:
1. activity of Igf1 [knockout, patch-clamp recording: PMID 28683263]
   occurs in: neuronal dense core vesicle lumen (part of glutamatergic synapse (part of olfactory bulb)) [PMID 28683263]

Gene products: Igf1